Organism: Homo sapiens
Source: DisGeNet, disease

Members (2):
1. KHDC3L, NLRP7

Category: Hydatidiform Mole, Partial